allopregnanolone biosynthesis

Organisms with evidence: Homo sapiens, Digitalis lanata
Source: MetaCyc
The source copy stores no step order; order and directions below are inferred from shared metabolites.

Reactions in order:
1. progesterone + NADPH + H+ => 5α-pregnane-3,20-dione + NADP+ (EC 1.3.1.22; PROGESTERONE-5-ALPHA-REDUCTASE-RXN)
   enzyme: progesterone 5α-reductase [Homo sapiens], encoded by SRD5A1 (P18405), SRD5A2 (P31213); located in membrane
   enzyme: progesterone 5α-reductase, gene not recorded
   enzyme: progesterone 5alpha-reductase [Digitalis lanata], encoded by P5AR
2. 5α-pregnane-3,20-dione + NAD(P)H + H+ => allopregnanolone + NAD(P)+ (EC 1.1.1.213; RXN66-567)
   enzyme: 5alpha-dihydroprogesterone 3alpha-reductase [Homo sapiens], encoded by AKR1C2 (P52895), AKR1C3 (P42330)
   enzyme: 5alpha-dihydroprogesterone 3alpha-reductase [Homo sapiens], encoded by AKR1C1 (Q04828), AKR1C4 (P17516); located in cytoplasm

Genes (7): SRD5A1, SRD5A2, P5AR, AKR1C2, AKR1C3, AKR1C1, AKR1C4

Identifier: PWY-7455
Pathway class: Sterol Biosynthesis
Expected taxonomic range: Mammalia
